Reaction: a reduced two electron carrier (MNXM36) + O2 (MNXM735438) + O-(S-4-amino-L-phenylalanylpantetheine-4'-phosphoryl)serine residue (MNXM743020) = O-(S-(2R)-2-(4-aminophenyl)-L-serylpantetheine-4'-phosphoryl)serine residue (MNXM743021) + Acceptor (MNXM8975) + H2O (WATER)
Not balanced or not checked.
Compounds:
- a reduced two electron carrier (MNXM36; metacycM:Donor-H2), H4*, charge 0, SMILES [H][*]([H])([H])[H]
- O2 (MNXM735438; chebi:15379), O2, charge 0, SMILES O=O
- O-(S-4-amino-L-phenylalanylpantetheine-4'-phosphoryl)serine residue (MNXM743020; chebi:142855), C23H36N5O9PS*2, charge 0, SMILES [*]N[C@@H](COP(=O)([O-])OCC(C)(C)[C@@H](O)C(=O)NCCC(=O)NCCSC(=O)[C@@H]([NH3+])CC1=CC=C(N)C=C1)C([*])=O
- O-(S-(2R)-2-(4-aminophenyl)-L-serylpantetheine-4'-phosphoryl)serine residue (MNXM743021; chebi:142857), C23H36N5O10PS*2, charge 0, SMILES [*]N[C@@H](COP(=O)([O-])OCC(C)(C)[C@@H](O)C(=O)NCCC(=O)NCCSC(=O)[C@@H]([NH3+])[C@H](O)C1=CC=C(N)C=C1)C([*])=O
- Acceptor (MNXM8975; keggC:C00028)
- H2O (WATER; mnx:WATER), H2O, charge 0, SMILES [H]O[H]

The same reaction in each source database:
- MetaCyc: 4-amino-L-phenylalanyl-[CmlP-peptidyl-carrier-protein] + dioxygen + a reduced two electron carrier => 2-(4-aminophenyl)-L-seryl-[CmlP-peptidyl-carrier-protein] + H2O + an oxidized electron carrier

Names: 4-amino-L-phenylalanyl-[CmlP-peptidyl-carrier-protein] 3-hydroxylase
EC numbers: 1.14.99.65 (4-amino-L-phenylalanyl-[CmlP-peptidyl-carrier-protein] 3-hydroxylase)
Source identifiers: MetaCyc RXN-20196
MetaNetX MNXR164652
